SF3A3: innate immunity interactions
Curated in InnateDB. Organism: Homo sapiens.

- Complex of 16 interactors (physical association). pull down, epithelial cell, embryonic kidney cell line, PMID 21827211
- SUZ12 interacts with SF3A3 (physical association). anti bait coimmunoprecipitation, epithelial cell, prostate gland, PMID 24457600; affinity chromatography technology, PMID 24457600
- ZRSR2 interacts with SF3A3 (physical association). anti tag coimmunoprecipitation, epithelial cell, embryonic kidney cell line, PMID 26186194